A glycan

[Properties]
- Mass: 2208
- Composition: (D/LGalf)2 (GlcNAc)2 (Man)9

This glycan is (D/LGalf)2 (GlcNAc)2 (Man)9.
KEGG glycan G04196

[Cross-references]
- CCSD
- GlyTouCan: G32808EP
- JCGGDB: JCGG-STR010766
